Regulator: tRNA(Val)
Type: small molecule
Organism: Homo sapiens
Identifier: CHEBI:29183

Targets:
- tRNA(Val) (small molecule) up-regulates the quantity of Val-tRNA(Val) (small molecule) as its precursor. PMID 30755602